Curated chemical-gene interactions, Comparative Toxicogenomics Database
Organism: Felis catus

Interactions in context:
- the compound inhibits the reaction [Calcium results in increased phosphorylation of MYL9 protein] (PMID 11245615)

Compound: tricyclodecane-9-yl-xanthogenate (MeSH C046498)
